TBCEL (Homo sapiens): relations recorded in Comparative Toxicogenomics Database
Pathway Commons computed the links between genes from records about chemicals. Many just mean that two genes share a chemical or a treatment in the cited papers.

TBCEL has its expression controlled by INS [PMID 28628672].
TBCEL is affected by 3-isobutyl-1-methyl-7H-xanthine [PMID 28628672]; CGP 52608 [PMID 28238834]; arsenite(3-) [PMID 23974009]; benzo[a]pyrene [PMID 27901495]; bisphenol F [PMID 28628672]; copper(II) sulfate [PMID 19549813]; cyclosporin A [PMID 19770486, 25562108]; dexamethasone [PMID 28628672]; dicrotophos [PMID 28302478]; doxorubicin [PMID 29803840]; formaldehyde [PMID 23649840]; fulvestrant [PMID 31601247]; indometacin [PMID 28628672]; leflunomide [PMID 28988120]; methyl methanesulfonate [PMID 23649840]; methylmercury chloride [PMID 28001369]; ozone [PMID 35430440]; sodium arsenite [PMID 34032870].
TBCEL is in a complex with RORA.